Arginine and proline metabolism in an organism that the file does not name
Subsystem of OptFlux repository model iCyj826, a genome-scale metabolic model of an organism that the file does not name. It holds 21 reactions and 18 genes.
The model file names no subsystems; reactions are grouped by the subsystem or pathway that their identifiers have in BiGG, VMH, KEGG or MetaCyc, so a group may be only a fragment of its pathway.

1. Creatinine amidohydrolase (rxn01374), EC 3.5.2.10
   H2O + Creatinine -> Creatine  (cytosol)
   Genes: Cyan7822_4341

2. trans-4-Hydroxy-L-proline:NAD+ 5-oxidoreductase (rxn02356), EC 1.5.1.2
   NADH + H+ + 3-Hydroxy-L-1-pyrroline-5-carboxylate -> NAD + trans-4-Hydroxy-L-proline  (cytosol)
   Genes: Cyan7822_2327

3. trans-4-Hydroxy-L-proline:NADP+ 5-oxidoreductase (rxn02358), EC 1.5.1.2
   H+ + NADPH + 3-Hydroxy-L-1-pyrroline-5-carboxylate -> NADP + trans-4-Hydroxy-L-proline  (cytosol)
   Genes: Cyan7822_2327

4. L-1-Pyrroline-3-hydroxy-5-carboxylate:NAD+ oxidoreductase (rxn03071), EC 1.5.1.12
   2 H2O + NAD + 3-Hydroxy-L-1-pyrroline-5-carboxylate -> NADH + H+ + 4-Hydroxy-L-glutamate  (cytosol)
   Genes: Cyan7822_5404

5. L-1-Pyrroline-3-hydroxy-5-carboxylate:NADP+ oxidoreductase (rxn03072), EC 1.5.1.12
   2 H2O + NADP + 3-Hydroxy-L-1-pyrroline-5-carboxylate -> H+ + NADPH + 4-Hydroxy-L-glutamate  (cytosol)
   Genes: Cyan7822_5404

6. N-Methylimidazolidine-2,4-dione amidohydrolase (ATP-hydrolysing) (rxn02281), EC 3.5.2.14
   2 H2O + ATP + N-Methylhydantoin -> 2 H+ + ADP + Phosphate + N-Carbamoylsarcosine  (cytosol)
   Genes: Cyan7822_3923 or Cyan7822_3919

7. N2-Acetyl-L-ornithine:2-oxoglutarate aminotransferase (rxn01637), EC 2.6.1.11
   2-Oxoglutarate + N-Acetylornithine <-> L-Glutamate + 2-Acetamido-5-oxopentanoate  (cytosol)
   Genes: Cyan7822_1302

8. ATP:L-glutamate 5-phosphotransferase (rxn00179), EC 2.7.2.11
   L-Glutamate + ATP -> ADP + L-Glutamyl 5-phosphate  (cytosol)
   Genes: Cyan7822_3648

9. L-Glutamate-5-semialdehyde:NADP+ 5-oxidoreductase (phosphorylationg) (rxn02373), EC 1.2.1.41
   NADPH + L-Glutamyl 5-phosphate -> Phosphate + NADP + L-Glutamate5-semialdehyde  (cytosol)
   Genes: (Cyan7822_5466) or (Cyan7822_5491)

10. L-glutamate 5-semialdehyde dehydratase (spontaneous) (rxn02374)
   L-Glutamate5-semialdehyde <-> H2O + H+ + 1-Pyrroline-5-carboxylate  (cytosol)

11. L-Proline:NAD+ 5-oxidoreductase (rxn00929), EC 1.5.1.2
   NADH + 2 H+ + 1-Pyrroline-5-carboxylate -> NAD + L-Proline  (cytosol)
   Genes: Cyan7822_2327

12. proline oxidase (rxn09188), EC 1.5.1.2
   L-Proline + FAD -> H+ + 1-Pyrroline-5-carboxylate + FADH2  (cytosol)
   Genes: Cyan7822_5404

13. L-Proline:NADP+ 5-oxidoreductase (rxn00931), EC 1.5.1.2
   2 H+ + NADPH + 1-Pyrroline-5-carboxylate -> NADP + L-Proline  (cytosol)
   Genes: Cyan7822_2327

14. Acetyl-CoA:L-glutamate N-acetyltransferase (rxn00192), EC 2.3.1.1
   L-Glutamate + Acetyl-CoA -> H+ + CoA + N-Acetyl-L-glutamate  (cytosol)
   Genes: Cyan7822_4461 and Cyan7822_5106

15. N2-Acetyl-L-ornithine:L-glutamate N-acetyltransferase (rxn01636), EC 2.3.1.35
   L-Glutamate + N-Acetylornithine <-> N-Acetyl-L-glutamate + Ornithine  (cytosol)
   Genes: Cyan7822_4461

16. Carbamoyl-phosphate:L-ornithine carbamoyltransferase (rxn01019), EC 2.1.3.3
   Carbamoylphosphate + Ornithine <-> H+ + Phosphate + Citrulline  (cytosol)
   Genes: Cyan7822_2782

17. ATP:N-acetyl-L-glutamate 5-phosphotransferase (rxn01917), EC 2.7.2.8
   ATP + N-Acetyl-L-glutamate -> ADP + n-acetylglutamyl-phosphate  (cytosol)
   Genes: Cyan7822_2157

18. N-Acetyl-L-glutamate-5-semialdehyde:NADP+ 5-oxidoreductase (rxn02465), EC 1.2.1.38
   Phosphate + NADP + 2-Acetamido-5-oxopentanoate <-> H+ + NADPH + n-acetylglutamyl-phosphate  (cytosol)
   Genes: Cyan7822_5569

19. L-Arginine carboxy-lyase (rxn00405), EC 4.1.1.19
   H+ + L-Arginine -> CO2 + Agmatine  (cytosol)
   Genes: Cyan7822_1207

20. Agmatine amidinohydrolase (rxn00858), EC 3.5.3.11
   H2O + Agmatine <-> Urea + Putrescine  (cytosol)
   Genes: Cyan7822_2040 or Cyan7822_2343

21. N-succinyl-L-glutamate 5-semialdehyde:NAD+ oxidoreductase (rxn03422), EC 1.2.1.71
   H2O + NAD + N-Succinyl-L-glutamate 5-semialdehyde -> NADH + 2 H+ + N-Succinyl-L-glutamate  (cytosol)
   Genes: Cyan7822_3145